Possible Mus musculus genes, matched automatically to the figure's text: Tlr2, Snai3, Tir2

Caption: Jaranol ameliorates adverse cardiac remodelling via multi-target inhibition of Snai3/TLR2 and NF-κB signaling pathways
Paper: Jaranol: a compound with therapeutic activity against pathological cardiac remodelling via multi-target inhibition of the Snai3/TLR2 and NF-κB signaling pathways. Yao Zhang, et al. Front Pharmacol. 2026 Jan 02;16(NA). PMC12807897, F0
Pathway figure: Jaranol: a compound with therapeutic activity against pathological cardiac remodelling via multi-target inhibition of the Snai3/TLR2 and NFKB signaling pathways
